Equation: dioscin + 3 H2O = diosgenin + 2 L-rhamnopyranose + D-glucose
Left side:
- dioscin: CHEBI:74023; formula C45H72O16, charge 0; SMILES C[C@@H]1CC[C@@]2(OC1)O[C@H]1C[C@H]3[C@@H]4CC=C5C[C@@H](O[C@@H]6O[C@H](CO)[C@@H](O[C@@H]7O[C@@H](C)[C@H](O)[C@@H](O)[C@H]7O)[C@H](O)[C@H]6O[C@@H]6O[C@@H](C)[C@H](O)[C@@H](O)[C@H]6O)CC[C@]5(C)[C@H]4CC[C@]3(C)[C@H]1[C@@H]2C
- 3 x H2O [water]: CHEBI:15377; formula H2O, charge 0; SMILES O
Right side:
- diosgenin: CHEBI:4629; formula C27H42O3, charge 0; SMILES C[C@@H]1CC[C@@]2(OC1)O[C@H]1C[C@H]3[C@@H]4CC=C5C[C@@H](O)CC[C@]5(C)[C@H]4CC[C@]3(C)[C@H]1[C@@H]2C
- D-glucose [D-glucopyranose]: CHEBI:4167; formula C6H12O6, charge 0; SMILES OC[C@H]1OC(O)[C@H](O)[C@@H](O)[C@@H]1O
- 2 x L-rhamnopyranose: CHEBI:62346; formula C6H12O5, charge 0; SMILES C[C@@H]1OC(O)[C@H](O)[C@H](O)[C@H]1O
Reaction SMILES (left to right): [H][C@@]12CC=C3C[C@@H](O[C@@H]4O[C@H](CO)[C@@H](O[C@@H]5O[C@@H](C)[C@H](O)[C@@H](O)[C@H]5O)[C@H](O)[C@H]4O[C@@H]4O[C@@H](C)[C@H](O)[C@@H](O)[C@H]4O)CC[C@]3(C)[C@@]1([H])CC[C@@]1(C)[C@@]2([H])C[C@]2([H])O[C@]3(CC[C@@H](C)CO3)[C@@H](C)[C@]12[H].[H]O[H].[H]O[H].[H]O[H]>>[H][C@@]12C/C=C3/C[C@@H](O)CC[C@]3(C)[C@@]1([H])CC[C@@]1(C)[C@@]2([H])C[C@]2([H])O[C@]3(CC[C@@H](C)CO3)[C@@H](C)[C@]12[H].C[C@@H]1OC(O)[C@H](O)[C@H](O)[C@H]1O.C[C@@H]1OC(O)[C@H](O)[C@H](O)[C@H]1O.OC[C@H]1OC(O)[C@H](O)[C@@H](O)[C@@H]1O
Status: approved, chemically balanced.

Literature: PMID:20622501

Enzyme classification: EC 3.2.1.189, dioscin glycosidase (diosgenin-forming)
Cross-references: MetaCyc RXN-14573; KEGG R10581
Rhea entry RHEA:36827.
